RNA 3'-terminal phosphate cyclase (rtcA, PA4585); also called RNA cyclase, RNA-3'-phosphate cyclase

Organism: Pseudomonas aeruginosa PAO1
Location: Cytoplasm
General function: Involved in RNA processing
Specific function: Catalyzes the conversion of 3'-phosphate to a 2',3'- cyclic phosphodiester at the end of RNA. The mechanism of action of the enzyme occurs in 3 steps:(A) adenylation of the enzyme by ATP; (B) the enzyme acts on RNA-N3'P to produce RNA-N3'PP5'A; (C) a non catalytic nucleophilic attack by the adjacent 2'hydroxyl on the phosphorus in the diester linkage to produce the cyclic end product. The biological role of this enzyme is unknown but it is likely to function in some aspects of cellular RNA processing

Reactions
Adenosine triphosphate + RNA 3'-terminal-phosphate <=> Adenosine monophosphate + Pyrophosphate + RNA terminal-2',3'-cyclic-phosphate
Adenosine triphosphate + RNA 3'-terminal-phosphate => Adenosine monophosphate + Pyrophosphate + RNA terminal-2',3'-cyclic-phosphate
an RNA 3'-terminal-phosphate + ATP => an RNA terminal-2',3'-cyclic-phosphate + AMP + diphosphate

Metabolites
Adenosine monophosphate; Adenosine triphosphate; Pyrophosphate

Gene Ontology
Component: cell part; cytoplasm; intracellular part
Function: catalytic activity; cyclase activity; ligase activity; ligase activity, forming phosphoric ester bonds; RNA-3'-phosphate cyclase activity
Process: cellular macromolecule metabolic process; macromolecule metabolic process; metabolic process; RNA metabolic process; RNA processing